Role of the citrate pathway in Down syndrome (DS)
The contribution of the citrate pathway to oxidative stress in Down syndrome. Paolo Convertini, et al. Immunology. 2016 Dec;149(4):423-431. PMC5095497, Figure 7

Role of the citrate pathway in Down syndrome (DS). In the nuclei, peroxisome‐proliferator‐activated receptor α (PPAR α) down‐regulates SLC25A20 and carnitine palmitoyl‐transferase 1 (CPT1) genes blocking mitochondrial β‐oxidation. At the same time, sterol regulatory element binding protein 1 (SREBP1) binds to SRE‐responsive elements and activates SLC25A1 and ATP‐citrate lyase (ACLY citrate pathway genes. As a consequence, cytosolic citrate increases, leading to an increase of ROS, NO and lipid peroxidation levels. When ACLY is inhibited by hydroxycitric acid (HCA) or SB‐204990, a partial reduction of the oxidative stress is observed.

Possible Homo sapiens genes, matched automatically to the figure's text: ACLY, SLC25A20, CIC
